Amiselimod
KEGG drug group DG02399

## Members
- D10905  Amiselimod (USAN/INN)
- D10904  Amiselimod hydrochloride (USAN)
